Drug: Chloramphenicol sodium succinate (JP18/USP)
KEGG drug D02185
Also called: Chloromycetin succinate (TN)

## Properties
Formula: C15H15Cl2N2O8. Na
Exact mass: 444.0103
Mol weight: 445.18

## Efficacy
Antibacterial, Antirickettsial, Protein biosynthesis inhibitor

## Diseases
Typhoid
Cystic fibrosis

## Targets
50S ribosomal subunit

## Pathways of the targets
Ribosome (ko03010)

## Class
Antibacterial
DG01576  Amphenicol type antibacterial

## Classification
Anatomical Therapeutic Chemical (ATC) classification > D DERMATOLOGICALS > D06 ANTIBIOTICS AND CHEMOTHERAPEUTICS FOR DERMATOLOGICAL USE > D06A ANTIBIOTICS FOR TOPICAL USE > D06AX Other antibiotics for topical use > D06AX02 Chloramphenicol
Anatomical Therapeutic Chemical (ATC) classification > D DERMATOLOGICALS > D10 ANTI-ACNE PREPARATIONS > D10A ANTI-ACNE PREPARATIONS FOR TOPICAL USE > D10AF Antiinfectives for treatment of acne > D10AF03 Chloramphenicol
Anatomical Therapeutic Chemical (ATC) classification > G GENITO URINARY SYSTEM AND SEX HORMONES > G01 GYNECOLOGICAL ANTIINFECTIVES AND ANTISEPTICS > G01A ANTIINFECTIVES AND ANTISEPTICS, EXCL. COMBINATIONS WITH CORTICOSTEROIDS > G01AA Antibiotics > G01AA05 Chloramphenicol
Anatomical Therapeutic Chemical (ATC) classification > J ANTIINFECTIVES FOR SYSTEMIC USE > J01 ANTIBACTERIALS FOR SYSTEMIC USE > J01B AMPHENICOLS > J01BA Amphenicols > J01BA01 Chloramphenicol
Anatomical Therapeutic Chemical (ATC) classification > S SENSORY ORGANS > S01 OPHTHALMOLOGICALS > S01A ANTIINFECTIVES > S01AA Antibiotics > S01AA01 Chloramphenicol
Anatomical Therapeutic Chemical (ATC) classification > S SENSORY ORGANS > S02 OTOLOGICALS > S02A ANTIINFECTIVES > S02AA Antiinfectives > S02AA01 Chloramphenicol
Anatomical Therapeutic Chemical (ATC) classification > S SENSORY ORGANS > S03 OPHTHALMOLOGICAL AND OTOLOGICAL PREPARATIONS > S03A ANTIINFECTIVES > S03AA Antiinfectives > S03AA08 Chloramphenicol
USP drug classification > Antibacterials > Antibacterials, Other > Chloramphenicol
Therapeutic category of drugs in Japan > 6  Agents against pathologic organisms and parasites > 61  Antibiotics > 615  Acting mainly on gram-positive bacteria, gram-negative bacteria, rickettsia and chlamydia > 6151  Chloramphenicols
Drug groups > Antibacterial > DG01576  Amphenicol type antibacterial > DG00399  Chloramphenicol
Antimicrobials > Antibacterials > Protein biosynthesis inhibitor > Amphenicol
Drugs listed in the Japanese Pharmacopoeia > Chemicals

## Comment
Amphenicol derivative
Active form of prodrug: Chloramphenicol
Same as: C13962
Therapeutic category: 6151
ATC code: D06AX02 D10AF03 G01AA05 J01BA01 S01AA01 S02AA01 S03AA08
Chemical structure group: DG00399
Product (DG00399): D00104<JP> D02185<JP/US>

## Cross-references
CAS: 982-57-0
PubChem: 7849245
LigandBox: D02185
NIKKAJI: J74.861G
